# CG10344, CG10344 gene product from transcript CG10344-RA (Drosophila melanogaster)

Lipid-related gene in the LIPID MAPS Proteome Database (LMP009080). Gene ID 37565. UniProt Q8MKK7, Q9W251.

Synonyms: Dmel\CG10344
Map Location: 58E1-58E1
Catalytic Activity: Palmitoyl-CoA + [protein]-L-cysteine = [protein]-S-palmitoyl-L-cysteine + CoA.
Similarity: Belongs to the DHHC palmitoyltransferase family.
Similarity: Contains 1 DHHC-type zinc finger.
Similarity: Contains DHHC-type zinc finger.
GO function: protein-cysteine S-palmitoyltransferase activity (ISS); zinc ion binding (IEA)
GO process: protein palmitoylation (ISS)
GO component: endoplasmic reticulum (IDA); integral component of membrane (IEA)
Domains: Zinc finger, DHHC-type, palmitoyltransferase